AC126552: innate immunity interactions
Curated in InnateDB. Organism: Mus musculus.

- Stat4 interacts with AC126552 (transcriptional regulation; AC126552 dna). chromatin immunoprecipitation array, CD4-positive helper T cell, PMID 19710469